Organism: Homo sapiens
Assembly: Heterodimer

Components:
1. CCNT2 (Cyclin-T2, UniProt O60583-1), 1 copy
2. CDK9 (Cyclin-dependent kinase 9, UniProt P50750), 1 copy

Antagonists: 7SK snRNA (RNAcentral:URS000055E00D)
EC: 2.7.11.22, 2.7.11.23
Rhea reactions: RHEA:10216, RHEA:17989, RHEA:46608
Reactome: R-HSA-112431
Evidence: physical interaction evidence used in manual assertion (ECO:0000353); intact:EBI-25684805
References: PMID 9499409, PMID 10733565, PMID 24050178, PMID 18513937, PMID 12494448, PMID 16109376, PMID 10866664

Complex: Positive transcription elongation factor B, CDK9-cyclinT2b complex
Complex Portal accession: CPX-322
Also called: TAK complex; Tat-associated kinase complex; P-TEFb complex

A serine kinase complex that phosphorylates elongation pausing factors such as DSIF (CPX-891) and NELF (CPX-6267) and Ser- 2 and Ser-5 of RNA polymerase II (RNA Pol II), thus positively regulating productive mRNA elongation through the gene body after promoter-proximal pausing of RNA Pol II. Involved in cotranscriptional histone modification, mRNA processing mRNA export and myocyte differentiation. Potential target of anticancer drugs. Binds to the transactivation domain of the HIV-2 and SIV (not HIV-1) nuclear transcriptional activator, Tat, thereby increasing Tat's affinity for the transactivating response RNA element (TAR RNA) leading to RNA Pol II activation and transcription of viral genes.

Properties: Although expression P-TEFb complex is ubiquitous, the expression of isoforms of cyclin-T2b are partially cell type specific.

Gene Ontology: positive regulation by host of viral transcription (GO:0043923); Tat protein binding (GO:0030957); RNA polymerase II carboxy-terminal domain kinase activity (GO:0008353); RNA polymerase II-specific DNA-binding transcription factor binding (GO:0061629); nucleus (GO:0005634); cyclin-dependent protein serine/threonine kinase activity (GO:0004693); positive regulation of transcription elongation from RNA polymerase II promoter (GO:0032968); snRNA binding (GO:0017069); positive transcription elongation factor complex b (GO:0008024)